ELF2: pathway-derived functional interactions
Reactome functional interaction network. Organism: Homo sapiens.

- ELF2 is functionally linked, without direction, to [same complex, shared input] CBFB, RUNX1.
- ELF2 is functionally linked, without direction, to [same reaction] ELF1.